MNXR171151: reaction in the MetaNetX namespace

Reaction: 2 monodehydro-L-ascorbate radical (MNXM1106976) + N-decanoyl-(2S)-hydroxyglycine (MNXM746799) + H2O (WATER) = N-decanoylglycine (MNXM63726) + 2 L-ascorbate (MNXM727871) + O2 (MNXM735438)
Mass and charge balanced.
Compounds:
- monodehydro-L-ascorbate radical (MNXM1106976; chebi:59513), C6H6O6, charge -1, SMILES [O]C1=C([O-])C(=O)O[C@@H]1[C@@H](O)CO
- N-decanoyl-(2S)-hydroxyglycine (MNXM746799; chebi:142692), C12H22NO4, charge -1, SMILES CCCCCCCCCC(=O)N[C@@H](O)C(=O)[O-]
- H2O (WATER; mnx:WATER), H2O, charge 0, SMILES [H]O[H]
- N-decanoylglycine (MNXM63726; chebi:142680), C12H22NO3, charge -1, SMILES CCCCCCCCCC(=O)NCC(=O)[O-]
- L-ascorbate (MNXM727871; chebi:38290), C6H7O6, charge -1, SMILES O=C1O[C@H]([C@@H](O)CO)C([O-])=C1O
- O2 (MNXM735438; chebi:15379), O2, charge 0, SMILES O=O

The same reaction in each source database:
- Rhea 58608: N-decanoylglycine + 2 L-ascorbate + O2 = N-decanoyl-(2S)-hydroxyglycine + 2 monodehydro-L-ascorbate radical + H2O
